8-oxo-GTP (cpd23375) in ModelSEED biochemistry

formula C10H12N5O15P3, charge -4, mass 539.0; SMILES Nc1nc2c([n-]c(=O)n2[C@@H]2O[C@H](COP(=O)([O-])OP(=O)([O-])OP(=O)([O-])O)[C@@H](O)[C@H]2O)c(=O)[nH]1; InChIKey FIJXMQZPQOWRRU-UMMCILCDSA-J

Synonyms: 7,8-dihydro-8-oxoguanosine 5'-triphosphate; 8-oxo-guanosine-triphosphate

MetaCyc CPD-12366; ChEBI 143553

Formed in:
- GTP + Hydrogen oxide <=> 2 H+ + 8-oxo-GTP (rxn21790)
- GTP + 2 Hydrogen oxide => H2O + H+ + 8-oxo-GTP (rxn45387)
Consumed in:
- H2O + 8-oxo-GTP => PPi + 8-oxo-GMP (rxn21780, EC 3.6.1.-)
- H2O + 8-oxo-GTP => Phosphate + H+ + 8-oxo-GDP (rxn54784)